Organism: Homo sapiens
Category: Drug Action

## Compounds and other labels in the diagram
Cefprozil

Pathway: Cefprozil Drug Metabolism Action Pathway (PW145238)